D-glycero-D-manno-heptose 7-phosphate biosynthesis in Escherichia coli (strain SMS-3-5 / SECEC)

Class: Carbohydrate biosynthesis

Sub-pathway: D-glycero-alpha-D-manno-heptose 7-phosphate and D-glycero-beta-D-manno-heptose 7-phosphate from sedoheptulose 7-phosphate
Step 1 of 1: Phosphoheptose isomerase, gene gmhA (EcSMS35_0234), UniProt B1LHM8, EC 5.3.1.28
  2 D-sedoheptulose 7-phosphate = D-glycero-alpha-D-manno-heptose 7-phosphate + D-glycero-beta-D-manno-heptose 7-phosphate [RHEA:27489]
  Cofactors: Zn(2+)
  Location: Cytoplasm
  Evidence for the pathway: by sequence model
